Pathway figure: Understanding How Physical Exercise Improves Alzheimer’s Disease: Cholinergic and Monoaminergic Systems
Paper: Understanding How Physical Exercise Improves Alzheimer’s Disease: Cholinergic and Monoaminergic Systems. Boyi Zong, et al. Front Aging Neurosci. 2022;14:869507. PMC9158463, F1
Possible Homo sapiens genes, matched automatically to the figure's text: SIRT1, APP, GSK3B, RHOA

Caption: Schematic representation of G protein regulation of Aβ deposition and tau hyperphosphorylation-related signaling pathways. Aβ is derived from the amyloidogenic cleavage of the transmembrane amyloid precursor protein (APP) mediated by α-, β-, and γ-secretases. In the amyloidogenic pathway, APP is first cleaved by the β-secretase (BACE-1), which generates soluble amyloid precursor protein β (sAPPβ) and the β-C-terminal fragment (β-CTF, also termed C99). The latter is cleaved by γ-secretase to generate the Aβ peptide and the amyloid intracellular domain (AICD). The Aβ peptide aggregates to form Aβ oligomers (oAβ) and extracellular amyloid plaques (). In the non-amyloidogenic pathway, cleavage of APP by α-secretases [especially A disintegrin and metalloprotease 9 (ADAM9), ADAM10, and ADAM17] generates sAPPα and carboxy-terminal fragment termed C83. Subsequent cleavage of C83 by the γ-secretase complex yields the AICD and a short fragment termed P3 (). Tau is an axonal protein expressed in mature neurons that promotes the self-assembly of tubulin into microtubules and its stabilization. The physiological function of tau depends on its phosphorylation status and is regulated by tau protein kinase and phosphatase. In AD brains, tau hyperphosphorylation under the abnormal regulation of protein kinases [e.g., glycogen synthase kinase-3β (GSK-3β)] results in the formation of NFTs (). Activation of Gαs protein activates adenylyl cyclase (AC) and promotes cyclic adenosine monophosphate (cAMP) generation. cAMP regulates Aβ deposition and tau hyperphosphorylation via activation of the extracellular regulated protein kinase (ERK) (), cAMP-response element binding protein (CREB) (), silent mating type information regulation 2 homolog 1 (SIRT1), and GSK3β interaction protein/GSK3 (; ) signaling pathways in a protein kinase A (PKA)-dependent manner (), and exchange protein directly activated by cAMP 1 (EPAC1)/Rap1 in a PKA-independent manner (). By contrast, activation of Gαi/o protein inhibits the cAMP/PKA pathway. Activation of Gβγ protein may regulate tau phosphorylation through phosphatidylinositol 3-kinase (PI3K)/protein kinase B (PKB, also termed Akt)/GSK-3β pathway (). Activation of Gαq/11 protein activates phospholipase C (PLC) to produce inositol trisphosphate (IP3) and diacylglycerol (DAG), which in turn increases concentrations of intracellular calcium (Ca2+) and activates PKC, and leads to blocking of tau hyperphosphorylation and inactivation of GSK-3β (; ). Furthermore, the Gαq/11/PLC pathway can regulate Aβ generation through the MEK/ERK/CREB pathway, among others (). Activation of Gα12/13 protein activates GSK-3β in a manner dependent on Ras homolog gene family, member A (RhoA) ().
